GBP1P1 (Homo sapiens): relations recorded in Comparative Toxicogenomics Database

GBP1P1 is affected by N,N-diethyl-m-toluamide [PMID 28991164]; S-(1,2-dichlorovinyl)-L-cysteine [PMID 35811015]; aflatoxin B1 [PMID 27153756]; cadmium atom [PMID 36602393]; chromium(6+) [PMID 30690063]; fipronil [PMID 28991164]; leflunomide [PMID 28988120]; lipopolysaccharide [PMID 35811015]; nickel atom [PMID 24768652].